Signalling family: DHEAS signalling
Organism: Mus musculus
Source: CellChatDB v2

Ligand -> receptor pairs (+ joins subunits):
1. DHEAS (made or released through Sult1e1) -> Ppara (non-protein signaling)
2. DHEAS (made or released through Sult1e1) -> Ppard (non-protein signaling)
3. DHEAS (made or released through Sult1e1) -> Pparg (non-protein signaling)
4. DHEAS (made or released through Sult2a1) -> Ppara (non-protein signaling)
5. DHEAS (made or released through Sult2a1) -> Ppard (non-protein signaling)
6. DHEAS (made or released through Sult2a1) -> Pparg (non-protein signaling)
7. DHEAS (made or released through Sult1a1) -> Ppara (non-protein signaling)
8. DHEAS (made or released through Sult1a1) -> Ppard (non-protein signaling)
9. DHEAS (made or released through Sult1a1) -> Pparg (non-protein signaling)

Ligand-side genes: Sult1a1 (Sulfotransferase 1A1); Sult1e1 (Sulfotransferase 1E1); Sult2a1 (Sulfotransferase 2A1)
Receptor genes: Ppara (Peroxisome proliferator-activated receptor alpha); Ppard (Peroxisome proliferator-activated receptor delta); Pparg (Peroxisome proliferator-activated receptor gamma)